Enzyme: MAPK6
Species: Arabidopsis thaliana
Database: iPTMnet
Note: the organism is that of the substrates

Substrates (phosphorylation sites) (5):
- AT1G80180 (uncharacterized protein): S105 (UniProt); PMID 19376835
- EBP (ethylene-responsive element binding protein): S151 (UniProt); PMID 22631074
- MYB41 (myb domain protein 41): S251 (UniProt); PMID 22575450
- PHOS32 (Adenine nucleotide alpha hydrolases-like superfamily protein): S21 (UniProt); PMID 18285339
- PHOS34 (Adenine nucleotide alpha hydrolases-like superfamily protein): S20 (UniProt); PMID 18785823
